mTOR signaling pathway was involved in NFPA
Multiomics-Based Signaling Pathway Network Alterations in Human Non-functional Pituitary Adenomas. Ying Long, et al. Front Endocrinol (Lausanne). 2019;10:835. PMC6928143, F4

mTOR signaling pathway was involved in NFPA. (A) mTOR signaling pathway was derived from the IPA analysis results of multi-omics, and then it was modified and verified according to the PTMScan results of NFPAs compared to controls. The red color means upregulation of a molecule in NFPAs, and the green color means downregulation of a molecule in NFPAs. The gradient color degree means slightly different expression tendency of that molecule. (B) Immunoaffinity Western blot analyses of PRAS40 and p-PRAS40 (Thr246) confirmed. mTORC1 signaling was involved in NFPAs (n ≥ 3). The relative intensity was the ratio of absorbance units of NFPAs compared to controls. **p < 0.01.

Possible Homo sapiens genes, matched automatically to the figure's text: ERG, RICTOR, RHEB, PPIA, RHO, RPS6, EIF4B
